L-histidine biosynthesis in Rhodopseudomonas palustris (strain TIE-1)

Class: Amino-acid biosynthesis

Sub-pathway: L-histidine from 5-phospho-alpha-D-ribose 1-diphosphate
Step 1 of 9: ATP phosphoribosyltransferase, gene hisG (Rpal_1340), UniProt B3QIF6, EC 2.4.2.17
  1-(5-phospho-beta-D-ribosyl)-ATP + diphosphate = 5-phospho-alpha-D-ribose 1-diphosphate + ATP [RHEA:18473]
  Cofactors: Mg(2+)
  Regulation: Feedback inhibited by histidine.
  Location: Cytoplasm
  Function: Catalyzes the condensation of ATP and 5-phosphoribose 1-diphosphate to form N'-(5'-phosphoribosyl)-ATP (PR-ATP). Has a crucial role in the pathway because the rate of histidine biosynthesis seems to be controlled primarily by regulation of HisG enzymatic activity.
  Evidence for the pathway: by sequence model
Step 3 of 9: Phosphoribosyl-AMP cyclohydrolase, gene hisI (Rpal_3871), UniProt B3QE24, EC 3.5.4.19
  1-(5-phospho-beta-D-ribosyl)-5'-AMP + H2O = 1-(5-phospho-beta-D-ribosyl)-5-[(5-phospho-beta-D-ribosylamino)methylideneamino]imidazole-4-carboxamide [RHEA:20049]
  Cofactors: Mg(2+), Zn(2+)
  Location: Cytoplasm
  Evidence for the pathway: by sequence model
Step 4 of 9: 1-(5-phosphoribosyl)-5-[(5-phosphoribosylamino)methylideneamino] imidazole-4-carboxamide isomerase, gene hisA (Rpal_0314), UniProt B3Q950, EC 5.3.1.16
  1-(5-phospho-beta-D-ribosyl)-5-[(5-phospho-beta-D-ribosylamino)methylideneamino]imidazole-4-carboxamide = 5-[(5-phospho-1-deoxy-D-ribulos-1-ylimino)methylamino]-1-(5-phospho-beta-D-ribosyl)imidazole-4-carboxamide [RHEA:15469]
  Location: Cytoplasm
  Evidence for the pathway: by sequence model
Step 5 of 9: Imidazole glycerol phosphate synthase subunit HisF, gene hisF (Rpal_0315), UniProt B3Q951, EC 4.3.2.10
  5-[(5-phospho-1-deoxy-D-ribulos-1-ylimino)methylamino]-1-(5-phospho-beta-D-ribosyl)imidazole-4-carboxamide + L-glutamine = D-erythro-1-(imidazol-4-yl)glycerol 3-phosphate + 5-amino-1-(5-phospho-beta-D-ribosyl)imidazole-4-carboxamide + L-glutamate + H(+) [RHEA:24793]
  Location: Cytoplasm
  Function: IGPS catalyzes the conversion of PRFAR and glutamine to IGP, AICAR and glutamate. The HisF subunit catalyzes the cyclization activity that produces IGP and AICAR from PRFAR using the ammonia provided by the HisH subunit.
  Evidence for the pathway: by sequence model
Step 6 of 9: Imidazoleglycerol-phosphate dehydratase, gene hisB (Rpal_0311), UniProt B3Q8C2, EC 4.2.1.19
  D-erythro-1-(imidazol-4-yl)glycerol 3-phosphate = 3-(imidazol-4-yl)-2-oxopropyl phosphate + H2O [RHEA:11040]
  Location: Cytoplasm
  Evidence for the pathway: by sequence model
Step 7 of 9: Histidinol-phosphate aminotransferase, gene hisC (Rpal_4927), UniProt B3Q8Z5, EC 2.6.1.9
  L-histidinol phosphate + 2-oxoglutarate = 3-(imidazol-4-yl)-2-oxopropyl phosphate + L-glutamate [RHEA:23744]
  Cofactors: pyridoxal 5'-phosphate
  Evidence for the pathway: by sequence model
